Pathway: peptidoglycan biosynthesis
Organism: Flavobacterium psychrophilum (strain ATCC 49511 / DSM 21280 / CIP 103535 / JIP02/86)

Class: Cell wall biogenesis

Member: D-alanine--D-alanine ligase, gene ddl (FP0653), UniProt A6GXD5, EC 6.3.2.4
  2 D-alanine + ATP = D-alanyl-D-alanine + ADP + phosphate + H(+) [RHEA:11224]
  Cofactors: Mg(2+), Mn(2+)
  Location: Cytoplasm
  Function: Cell wall formation.
  Evidence for the pathway: by sequence model
Member: Phospho-N-acetylmuramoyl-pentapeptide-transferase, gene mraY (FP2060), UniProt A6H198, EC 2.7.8.13
  UDP-N-acetyl-alpha-D-muramoyl-L-alanyl-gamma-D-glutamyl-meso-2,6-diaminopimeloyl-D-alanyl-D-alanine + di-trans,octa-cis-undecaprenyl phosphate = di-trans,octa-cis-undecaprenyl diphospho-N-acetyl-alpha-D-muramoyl-L-alanyl-D-glutamyl-meso-2,6-diaminopimeloyl-D-alanyl-D-alanine + UMP [RHEA:28386]
  Cofactors: Mg(2+)
  Location: Cell inner membrane; Multi-pass membrane protein
  Evidence for the pathway: by sequence model
Member: UDP-N-acetylmuramate--L-alanine ligase, gene murC (FP2056), UniProt A6H194, EC 6.3.2.8
  UDP-N-acetyl-alpha-D-muramate + L-alanine + ATP = UDP-N-acetyl-alpha-D-muramoyl-L-alanine + ADP + phosphate + H(+) [RHEA:23372]
  Location: Cytoplasm
  Evidence for the pathway: by sequence model
Member: UDP-N-acetylglucosamine--N-acetylmuramyl-(pentapeptide) pyrophosphoryl-undecaprenol N-acetylglucosamine transferase, gene murG (FP2057), UniProt A6H195, EC 2.4.1.227
  di-trans,octa-cis-undecaprenyl diphospho-N-acetyl-alpha-D-muramoyl-L-alanyl-D-glutamyl-meso-2,6-diaminopimeloyl-D-alanyl-D-alanine + UDP-N-acetyl-alpha-D-glucosamine = di-trans,octa-cis-undecaprenyl diphospho-[N-acetyl-alpha-D-glucosaminyl-(1->4)]-N-acetyl-alpha-D-muramoyl-L-alanyl-D-glutamyl-meso-2,6-diaminopimeloyl-D-alanyl-D-alanine + UDP + H(+) [RHEA:31227]
  Location: Cell inner membrane; Peripheral membrane protein; Cytoplasmic side
  Evidence for the pathway: by sequence model
